Proprotein convertase subtilisin/kexin type 7 (gene PCSK7, UniProt Q16549, HMDBP07934, locus 11q23-q24); also called Lymphoma proprotein convertase, PC7, PC8, Prohormone convertase 7, Proprotein convertase 7, Proprotein convertase 8, Subtilisin/kexin-like protease PC7, hPC8

Organism: Homo sapiens
EC: 3.4.21.-
Location: Golgi apparatus; Single-pass type I membrane protein; trans-Golgi network membrane
General function: Involved in serine-type endopeptidase activity
Specific function: Likely to represent a ubiquitous endoprotease activity within constitutive secretory pathways and capable of cleavage at the RXXX[KR]R consensus motif
Domains: P_proprotein (PF01483), Peptidase_S8 (PF00082)

Associated metabolites
Calcium; Copper

Gene Ontology
Function: serine-type endopeptidase activity; endopeptidase activity; peptidase activity, acting on l-amino acid peptides; peptidase activity; catalytic activity; hydrolase activity
Process: metabolic process; macromolecule metabolic process; proteolysis; protein metabolic process

References
PMID 14702039, PMID 15489334, PMID 8615762, PMID 8564950, PMID 10362256, PMID 9341152